Reaction: 1,2-Diacyl-sn-glycerol(14:0/20:5(5Z,8Z,11Z,14Z,17Z)) (MNXM1091508) + (6Z,9Z,12Z)-octadecatrienoate (MNXM3995) = Triacylglycerol (14:0/20:5(5Z,8Z,11Z,14Z,17Z)/18:3(6Z,9Z,12Z)) (MNXM1094167) + H2O (WATER)
Not balanced or not checked.
Compounds:
- 1,2-Diacyl-sn-glycerol(14:0/20:5(5Z,8Z,11Z,14Z,17Z)) (MNXM1091508; biggM:12dgr140205n3)
- (6Z,9Z,12Z)-octadecatrienoate (MNXM3995; chebi:32391), C18H29O2, charge -1, SMILES CCCCC/C=C\C/C=C\C/C=C\CCCCC(=O)[O-]
- Triacylglycerol (14:0/20:5(5Z,8Z,11Z,14Z,17Z)/18:3(6Z,9Z,12Z)) (MNXM1094167; biggM:tag140205n3183n6)
- H2O (WATER; mnx:WATER), H2O, charge 0, SMILES [H]O[H]

The same reaction in each source database:
- BiGG: H+ + Gamma-linolenic acid + 1,2-Diacyl-sn-glycerol(14:0/20:5(5Z,8Z,11Z,14Z,17Z)) = H2O H2O + Triacylglycerol (14:0/20:5(5Z,8Z,11Z,14Z,17Z)/18:3(6Z,9Z,12Z))

Names: Triacylglycerol acylhydrolase (14:0/20:5(5Z,8Z,11Z,14Z,17Z)/18:3(6Z,9Z,12Z))

Source identifiers: BiGG TAGAH_MYRS_EPA_GLNA_c
MetaNetX MNXR162856
